Causal activity model. Organism: Mus musculus.

1. activity of Vps54 [mutant phenotype: PMID 23872513]
   occurs in: soleus [PMID 23872513]
   part of: intracellular calcium ion homeostasis [PMID 23872513]

2. activity of Vps54 [mutant phenotype: PMID 23872513]
   occurs in: extensor digitorum longus [PMID 23872513]
   part of: striated muscle contraction [PMID 23872513]

3. activity of Vps54 [mutant phenotype: PMID 23872513]
   occurs in: soleus [PMID 23872513]
   part of: gene expression [PMID 23872513]

4. activity of Vps54 [mutant phenotype: PMID 23872513]
   occurs in: soleus [PMID 23872513]
   part of: striated muscle contraction [PMID 23872513]

5. activity of Vps54 [mutant phenotype: PMID 23872513]
   occurs in: soleus [PMID 23872513]
   part of: skeletal muscle tissue growth [PMID 23872513]

6. activity of Vps54 [mutant phenotype: PMID 23872513]
   occurs in: extensor digitorum longus [PMID 23872513]
   part of: skeletal muscle tissue growth [PMID 23872513]

Gene products: Vps54

Model: Vps54 mouse PMID:23872513